Organism: Paraburkholderia xenovorans (strain LB400)

Sub-pathway: L-tryptophan from chorismate
Step 2 of 5: Anthranilate phosphoribosyltransferase, gene trpD (Bxeno_A3936), UniProt Q13TW5, EC 2.4.2.18
  N-(5-phospho-beta-D-ribosyl)anthranilate + diphosphate = 5-phospho-alpha-D-ribose 1-diphosphate + anthranilate [RHEA:11768]
  Cofactors: Mg(2+)
  Evidence for the pathway: by sequence model
Step 4 of 5: Indole-3-glycerol phosphate synthase, gene trpC (Bxeno_A3937), UniProt Q13TW4, EC 4.1.1.48
  1-(2-carboxyphenylamino)-1-deoxy-D-ribulose 5-phosphate + H(+) = (1S,2R)-1-C-(indol-3-yl)glycerol 3-phosphate + CO2 + H2O [RHEA:23476]
  Evidence for the pathway: by sequence model

Pathway: L-tryptophan biosynthesis (amino-acid biosynthesis) in Paraburkholderia xenovorans (strain LB400).
